DeoR regulon
Shewanella oneidensis MR-1, RegPrecise 3

Biological process: Nucleoside utilization
Regulator family: CRP
Regulator locus tag: SO_2717
Regulog: DeoR - Shewanellaceae
Regulator type: Transcription factor
Regulation mode: activator
Size: 2 genes in 1 operons
Method: comparative genomics reconstruction; positions are relative to the first gene's start codon

Regulated operons:
Operon deoD-deoT
  Site: TCCGGACTTTAGTCCTAA at -73 (score 6)
  deoD (SO_2719): Purine nucleoside phosphorylase (EC 2.4.2.1)
  deoT (SO_2718): Predicted purine nucleoside transporter, MFS superfamily
